4-(5-benzo(1,3)dioxol-5-yl-4-pyridin-2-yl-1H-imidazol-2-yl)benzamide (part 72 of 119)
Homo sapiens, Comparative Toxicogenomics Database, MeSH C459179

- [NOG protein co-treated with belinostat co-treated with dorsomorphin co-treated with 4-(5-benzo(1,3)dioxol-5-yl-4-pyridin-2-yl-1H-imidazol-2-yl)benzamide] results in increased expression of NMI mRNA (PMID 27188386)
- [NOG protein co-treated with entinostat co-treated with dorsomorphin co-treated with 4-(5-benzo(1,3)dioxol-5-yl-4-pyridin-2-yl-1H-imidazol-2-yl)benzamide] results in increased expression of NMI mRNA (PMID 27188386)
- [NOG protein co-treated with Panobinostat co-treated with dorsomorphin co-treated with 4-(5-benzo(1,3)dioxol-5-yl-4-pyridin-2-yl-1H-imidazol-2-yl)benzamide] results in increased expression of NMI mRNA (PMID 27188386)
- [NOG protein co-treated with Phenylmercuric Acetate co-treated with dorsomorphin co-treated with 4-(5-benzo(1,3)dioxol-5-yl-4-pyridin-2-yl-1H-imidazol-2-yl)benzamide] results in increased expression of NMI mRNA (PMID 27188386)
- [NOG protein co-treated with trichostatin A co-treated with dorsomorphin co-treated with 4-(5-benzo(1,3)dioxol-5-yl-4-pyridin-2-yl-1H-imidazol-2-yl)benzamide] results in increased expression of NMI mRNA (PMID 27188386)
- [NOG protein co-treated with Valproic Acid co-treated with dorsomorphin co-treated with 4-(5-benzo(1,3)dioxol-5-yl-4-pyridin-2-yl-1H-imidazol-2-yl)benzamide] results in increased expression of NMI mRNA (PMID 27188386)
- [NOG protein co-treated with Vorinostat co-treated with dorsomorphin co-treated with 4-(5-benzo(1,3)dioxol-5-yl-4-pyridin-2-yl-1H-imidazol-2-yl)benzamide] results in increased expression of NMI mRNA (PMID 27188386)
- [NOG protein co-treated with Panobinostat co-treated with dorsomorphin co-treated with 4-(5-benzo(1,3)dioxol-5-yl-4-pyridin-2-yl-1H-imidazol-2-yl)benzamide] results in increased expression of NMNAT2 mRNA (PMID 27188386)
- [NOG protein co-treated with trichostatin A co-treated with dorsomorphin co-treated with 4-(5-benzo(1,3)dioxol-5-yl-4-pyridin-2-yl-1H-imidazol-2-yl)benzamide] results in increased expression of NMNAT2 mRNA (PMID 27188386)
- [NOG protein co-treated with Valproic Acid co-treated with dorsomorphin co-treated with 4-(5-benzo(1,3)dioxol-5-yl-4-pyridin-2-yl-1H-imidazol-2-yl)benzamide] results in increased expression of NMNAT2 mRNA (PMID 27188386)
- [NOG protein co-treated with Vorinostat co-treated with dorsomorphin co-treated with 4-(5-benzo(1,3)dioxol-5-yl-4-pyridin-2-yl-1H-imidazol-2-yl)benzamide] results in increased expression of NMNAT2 mRNA (PMID 27188386)
- [NOG protein co-treated with entinostat co-treated with dorsomorphin co-treated with 4-(5-benzo(1,3)dioxol-5-yl-4-pyridin-2-yl-1H-imidazol-2-yl)benzamide] results in increased expression of NMRK1 mRNA (PMID 27188386)
- [NOG protein co-treated with mercuric bromide co-treated with dorsomorphin co-treated with 4-(5-benzo(1,3)dioxol-5-yl-4-pyridin-2-yl-1H-imidazol-2-yl)benzamide] results in increased expression of NMRK1 mRNA (PMID 27188386)
- [NOG protein co-treated with p-Chloromercuribenzoic Acid co-treated with dorsomorphin co-treated with 4-(5-benzo(1,3)dioxol-5-yl-4-pyridin-2-yl-1H-imidazol-2-yl)benzamide] results in increased expression of NMRK1 mRNA (PMID 27188386)
- [NOG protein co-treated with Phenylmercuric Acetate co-treated with dorsomorphin co-treated with 4-(5-benzo(1,3)dioxol-5-yl-4-pyridin-2-yl-1H-imidazol-2-yl)benzamide] results in increased expression of NMRK1 mRNA (PMID 27188386)
- [NOG protein co-treated with Valproic Acid co-treated with dorsomorphin co-treated with 4-(5-benzo(1,3)dioxol-5-yl-4-pyridin-2-yl-1H-imidazol-2-yl)benzamide] results in increased expression of NMRK1 mRNA (PMID 27188386)
- [NOG protein co-treated with entinostat co-treated with dorsomorphin co-treated with 4-(5-benzo(1,3)dioxol-5-yl-4-pyridin-2-yl-1H-imidazol-2-yl)benzamide] results in increased expression of NMRK2 mRNA (PMID 27188386)
- [NOG protein co-treated with Valproic Acid co-treated with dorsomorphin co-treated with 4-(5-benzo(1,3)dioxol-5-yl-4-pyridin-2-yl-1H-imidazol-2-yl)benzamide] results in increased expression of NMU mRNA (PMID 27188386)
- [NOG protein co-treated with Phenylmercuric Acetate co-treated with dorsomorphin co-treated with 4-(5-benzo(1,3)dioxol-5-yl-4-pyridin-2-yl-1H-imidazol-2-yl)benzamide] results in increased expression of NNMT mRNA (PMID 27188386)
- [NOG protein co-treated with trichostatin A co-treated with dorsomorphin co-treated with 4-(5-benzo(1,3)dioxol-5-yl-4-pyridin-2-yl-1H-imidazol-2-yl)benzamide] results in decreased expression of NNT-AS1 mRNA (PMID 27188386)
- [NOG protein co-treated with belinostat co-treated with dorsomorphin co-treated with 4-(5-benzo(1,3)dioxol-5-yl-4-pyridin-2-yl-1H-imidazol-2-yl)benzamide] results in increased expression of NOCT mRNA (PMID 27188386)
- [NOG protein co-treated with entinostat co-treated with dorsomorphin co-treated with 4-(5-benzo(1,3)dioxol-5-yl-4-pyridin-2-yl-1H-imidazol-2-yl)benzamide] results in increased expression of NOCT mRNA (PMID 27188386)
- [NOG protein co-treated with mercuric bromide co-treated with dorsomorphin co-treated with 4-(5-benzo(1,3)dioxol-5-yl-4-pyridin-2-yl-1H-imidazol-2-yl)benzamide] results in increased expression of NOCT mRNA (PMID 27188386)
- [NOG protein co-treated with Panobinostat co-treated with dorsomorphin co-treated with 4-(5-benzo(1,3)dioxol-5-yl-4-pyridin-2-yl-1H-imidazol-2-yl)benzamide] results in increased expression of NOCT mRNA (PMID 27188386)
- [NOG protein co-treated with Phenylmercuric Acetate co-treated with dorsomorphin co-treated with 4-(5-benzo(1,3)dioxol-5-yl-4-pyridin-2-yl-1H-imidazol-2-yl)benzamide] results in increased expression of NOCT mRNA (PMID 27188386)
- [NOG protein co-treated with Valproic Acid co-treated with dorsomorphin co-treated with 4-(5-benzo(1,3)dioxol-5-yl-4-pyridin-2-yl-1H-imidazol-2-yl)benzamide] results in increased expression of NOCT mRNA (PMID 27188386)
- [4-(5-benzo(1,3)dioxol-5-yl-4-pyridin-2-yl-1H-imidazol-2-yl)benzamide co-treated with Tretinoin] inhibits the reaction [Chir 99021 results in increased expression of NODAL mRNA] (PMID 31711903)
- 4-(5-benzo(1,3)dioxol-5-yl-4-pyridin-2-yl-1H-imidazol-2-yl)benzamide inhibits the reaction [Chir 99021 results in increased expression of NODAL mRNA] (PMID 31711903)
- [NOG protein co-treated with belinostat co-treated with dorsomorphin co-treated with 4-(5-benzo(1,3)dioxol-5-yl-4-pyridin-2-yl-1H-imidazol-2-yl)benzamide] results in decreased expression of NOL4 mRNA (PMID 27188386)
- [NOG protein co-treated with belinostat co-treated with dorsomorphin co-treated with 4-(5-benzo(1,3)dioxol-5-yl-4-pyridin-2-yl-1H-imidazol-2-yl)benzamide] results in decreased expression of NRXN2 mRNA (PMID 27188386)
- [NOG protein co-treated with belinostat co-treated with dorsomorphin co-treated with 4-(5-benzo(1,3)dioxol-5-yl-4-pyridin-2-yl-1H-imidazol-2-yl)benzamide] results in decreased expression of NUCB2 mRNA (PMID 27188386)
- [NOG protein co-treated with belinostat co-treated with dorsomorphin co-treated with 4-(5-benzo(1,3)dioxol-5-yl-4-pyridin-2-yl-1H-imidazol-2-yl)benzamide] results in decreased expression of OPLAH mRNA (PMID 27188386)
- [NOG protein co-treated with belinostat co-treated with dorsomorphin co-treated with 4-(5-benzo(1,3)dioxol-5-yl-4-pyridin-2-yl-1H-imidazol-2-yl)benzamide] results in decreased expression of PDE10A mRNA (PMID 27188386)
- [NOG protein co-treated with belinostat co-treated with dorsomorphin co-treated with 4-(5-benzo(1,3)dioxol-5-yl-4-pyridin-2-yl-1H-imidazol-2-yl)benzamide] results in decreased expression of PIEZO1 mRNA (PMID 27188386)
- [NOG protein co-treated with belinostat co-treated with dorsomorphin co-treated with 4-(5-benzo(1,3)dioxol-5-yl-4-pyridin-2-yl-1H-imidazol-2-yl)benzamide] results in decreased expression of PLD5 mRNA (PMID 27188386)
- [NOG protein co-treated with belinostat co-treated with dorsomorphin co-treated with 4-(5-benzo(1,3)dioxol-5-yl-4-pyridin-2-yl-1H-imidazol-2-yl)benzamide] results in decreased expression of PLXNC1 mRNA (PMID 27188386)
- [NOG protein co-treated with belinostat co-treated with dorsomorphin co-treated with 4-(5-benzo(1,3)dioxol-5-yl-4-pyridin-2-yl-1H-imidazol-2-yl)benzamide] results in decreased expression of PNMA2 mRNA (PMID 27188386)
- [NOG protein co-treated with belinostat co-treated with dorsomorphin co-treated with 4-(5-benzo(1,3)dioxol-5-yl-4-pyridin-2-yl-1H-imidazol-2-yl)benzamide] results in decreased expression of PRSS23 mRNA (PMID 27188386)
- [NOG protein co-treated with belinostat co-treated with dorsomorphin co-treated with 4-(5-benzo(1,3)dioxol-5-yl-4-pyridin-2-yl-1H-imidazol-2-yl)benzamide] results in decreased expression of RAB33A mRNA (PMID 27188386)
- [NOG protein co-treated with belinostat co-treated with dorsomorphin co-treated with 4-(5-benzo(1,3)dioxol-5-yl-4-pyridin-2-yl-1H-imidazol-2-yl)benzamide] results in decreased expression of RAB3IP mRNA (PMID 27188386)
- [NOG protein co-treated with belinostat co-treated with dorsomorphin co-treated with 4-(5-benzo(1,3)dioxol-5-yl-4-pyridin-2-yl-1H-imidazol-2-yl)benzamide] results in decreased expression of RAX mRNA (PMID 27188386)
- [NOG protein co-treated with belinostat co-treated with dorsomorphin co-treated with 4-(5-benzo(1,3)dioxol-5-yl-4-pyridin-2-yl-1H-imidazol-2-yl)benzamide] results in decreased expression of RBFOX3 mRNA (PMID 27188386)
- [NOG protein co-treated with belinostat co-treated with dorsomorphin co-treated with 4-(5-benzo(1,3)dioxol-5-yl-4-pyridin-2-yl-1H-imidazol-2-yl)benzamide] results in decreased expression of ROBO2 mRNA (PMID 27188386)
- [NOG protein co-treated with belinostat co-treated with dorsomorphin co-treated with 4-(5-benzo(1,3)dioxol-5-yl-4-pyridin-2-yl-1H-imidazol-2-yl)benzamide] results in decreased expression of RPH3AL mRNA (PMID 27188386)
- [NOG protein co-treated with belinostat co-treated with dorsomorphin co-treated with 4-(5-benzo(1,3)dioxol-5-yl-4-pyridin-2-yl-1H-imidazol-2-yl)benzamide] results in decreased expression of RSL1D1 mRNA (PMID 27188386)
- [NOG protein co-treated with belinostat co-treated with dorsomorphin co-treated with 4-(5-benzo(1,3)dioxol-5-yl-4-pyridin-2-yl-1H-imidazol-2-yl)benzamide] results in decreased expression of RTN1 mRNA (PMID 27188386)
- [NOG protein co-treated with belinostat co-treated with dorsomorphin co-treated with 4-(5-benzo(1,3)dioxol-5-yl-4-pyridin-2-yl-1H-imidazol-2-yl)benzamide] results in decreased expression of S1PR3 mRNA (PMID 27188386)
- [NOG protein co-treated with belinostat co-treated with dorsomorphin co-treated with 4-(5-benzo(1,3)dioxol-5-yl-4-pyridin-2-yl-1H-imidazol-2-yl)benzamide] results in decreased expression of SDSL mRNA (PMID 27188386)
- [NOG protein co-treated with belinostat co-treated with dorsomorphin co-treated with 4-(5-benzo(1,3)dioxol-5-yl-4-pyridin-2-yl-1H-imidazol-2-yl)benzamide] results in decreased expression of SHC3 mRNA (PMID 27188386)
- [NOG protein co-treated with belinostat co-treated with dorsomorphin co-treated with 4-(5-benzo(1,3)dioxol-5-yl-4-pyridin-2-yl-1H-imidazol-2-yl)benzamide] results in decreased expression of SHISAL1 mRNA (PMID 27188386)
- [NOG protein co-treated with belinostat co-treated with dorsomorphin co-treated with 4-(5-benzo(1,3)dioxol-5-yl-4-pyridin-2-yl-1H-imidazol-2-yl)benzamide] results in decreased expression of SIX3 mRNA (PMID 27188386)
- [NOG protein co-treated with belinostat co-treated with dorsomorphin co-treated with 4-(5-benzo(1,3)dioxol-5-yl-4-pyridin-2-yl-1H-imidazol-2-yl)benzamide] results in decreased expression of SLC16A14 mRNA (PMID 27188386)
- [NOG protein co-treated with belinostat co-treated with dorsomorphin co-treated with 4-(5-benzo(1,3)dioxol-5-yl-4-pyridin-2-yl-1H-imidazol-2-yl)benzamide] results in decreased expression of SLC27A2 mRNA (PMID 27188386)
- [NOG protein co-treated with belinostat co-treated with dorsomorphin co-treated with 4-(5-benzo(1,3)dioxol-5-yl-4-pyridin-2-yl-1H-imidazol-2-yl)benzamide] results in decreased expression of SLC9B2 mRNA (PMID 27188386)
- [NOG protein co-treated with belinostat co-treated with dorsomorphin co-treated with 4-(5-benzo(1,3)dioxol-5-yl-4-pyridin-2-yl-1H-imidazol-2-yl)benzamide] results in decreased expression of SMOC1 mRNA (PMID 27188386)
- [NOG protein co-treated with belinostat co-treated with dorsomorphin co-treated with 4-(5-benzo(1,3)dioxol-5-yl-4-pyridin-2-yl-1H-imidazol-2-yl)benzamide] results in decreased expression of SOX6 mRNA (PMID 27188386)
- [NOG protein co-treated with belinostat co-treated with dorsomorphin co-treated with 4-(5-benzo(1,3)dioxol-5-yl-4-pyridin-2-yl-1H-imidazol-2-yl)benzamide] results in decreased expression of TNC mRNA (PMID 27188386)
- [NOG protein co-treated with belinostat co-treated with dorsomorphin co-treated with 4-(5-benzo(1,3)dioxol-5-yl-4-pyridin-2-yl-1H-imidazol-2-yl)benzamide] results in decreased expression of TOX2 mRNA (PMID 27188386)
- [NOG protein co-treated with belinostat co-treated with dorsomorphin co-treated with 4-(5-benzo(1,3)dioxol-5-yl-4-pyridin-2-yl-1H-imidazol-2-yl)benzamide] results in decreased expression of ZEB1 mRNA (PMID 27188386)
- [NOG protein co-treated with belinostat co-treated with dorsomorphin co-treated with 4-(5-benzo(1,3)dioxol-5-yl-4-pyridin-2-yl-1H-imidazol-2-yl)benzamide] results in increased expression of NPFFR2 mRNA (PMID 27188386)
- [NOG protein co-treated with belinostat co-treated with dorsomorphin co-treated with 4-(5-benzo(1,3)dioxol-5-yl-4-pyridin-2-yl-1H-imidazol-2-yl)benzamide] results in increased expression of NPY mRNA (PMID 27188386)
- [NOG protein co-treated with belinostat co-treated with dorsomorphin co-treated with 4-(5-benzo(1,3)dioxol-5-yl-4-pyridin-2-yl-1H-imidazol-2-yl)benzamide] results in increased expression of NQO1 mRNA (PMID 27188386)
- [NOG protein co-treated with belinostat co-treated with dorsomorphin co-treated with 4-(5-benzo(1,3)dioxol-5-yl-4-pyridin-2-yl-1H-imidazol-2-yl)benzamide] results in increased expression of NRP1 mRNA (PMID 27188386)
- [NOG protein co-treated with belinostat co-treated with dorsomorphin co-treated with 4-(5-benzo(1,3)dioxol-5-yl-4-pyridin-2-yl-1H-imidazol-2-yl)benzamide] results in increased expression of NWD2 mRNA (PMID 27188386)
- [NOG protein co-treated with belinostat co-treated with dorsomorphin co-treated with 4-(5-benzo(1,3)dioxol-5-yl-4-pyridin-2-yl-1H-imidazol-2-yl)benzamide] results in increased expression of OLFML3 mRNA (PMID 27188386)
- [NOG protein co-treated with belinostat co-treated with dorsomorphin co-treated with 4-(5-benzo(1,3)dioxol-5-yl-4-pyridin-2-yl-1H-imidazol-2-yl)benzamide] results in increased expression of PAX3 mRNA (PMID 27188386)
- [NOG protein co-treated with belinostat co-treated with dorsomorphin co-treated with 4-(5-benzo(1,3)dioxol-5-yl-4-pyridin-2-yl-1H-imidazol-2-yl)benzamide] results in increased expression of PAX7 mRNA (PMID 27188386)
- [NOG protein co-treated with belinostat co-treated with dorsomorphin co-treated with 4-(5-benzo(1,3)dioxol-5-yl-4-pyridin-2-yl-1H-imidazol-2-yl)benzamide] results in increased expression of PCDH10 mRNA (PMID 27188386)
- [NOG protein co-treated with belinostat co-treated with dorsomorphin co-treated with 4-(5-benzo(1,3)dioxol-5-yl-4-pyridin-2-yl-1H-imidazol-2-yl)benzamide] results in increased expression of PCDH11Y mRNA (PMID 27188386)
- [NOG protein co-treated with belinostat co-treated with dorsomorphin co-treated with 4-(5-benzo(1,3)dioxol-5-yl-4-pyridin-2-yl-1H-imidazol-2-yl)benzamide] results in increased expression of PDGFA mRNA (PMID 27188386)
- [NOG protein co-treated with belinostat co-treated with dorsomorphin co-treated with 4-(5-benzo(1,3)dioxol-5-yl-4-pyridin-2-yl-1H-imidazol-2-yl)benzamide] results in increased expression of PDLIM1 mRNA (PMID 27188386)
- [NOG protein co-treated with belinostat co-treated with dorsomorphin co-treated with 4-(5-benzo(1,3)dioxol-5-yl-4-pyridin-2-yl-1H-imidazol-2-yl)benzamide] results in increased expression of PDPN mRNA (PMID 27188386)
- [NOG protein co-treated with belinostat co-treated with dorsomorphin co-treated with 4-(5-benzo(1,3)dioxol-5-yl-4-pyridin-2-yl-1H-imidazol-2-yl)benzamide] results in increased expression of PHLDA2 mRNA (PMID 27188386)
- [NOG protein co-treated with belinostat co-treated with dorsomorphin co-treated with 4-(5-benzo(1,3)dioxol-5-yl-4-pyridin-2-yl-1H-imidazol-2-yl)benzamide] results in increased expression of PIPOX mRNA (PMID 27188386)
- [NOG protein co-treated with belinostat co-treated with dorsomorphin co-treated with 4-(5-benzo(1,3)dioxol-5-yl-4-pyridin-2-yl-1H-imidazol-2-yl)benzamide] results in increased expression of PKDCC mRNA (PMID 27188386)
- [NOG protein co-treated with belinostat co-treated with dorsomorphin co-treated with 4-(5-benzo(1,3)dioxol-5-yl-4-pyridin-2-yl-1H-imidazol-2-yl)benzamide] results in increased expression of PLA2G2A mRNA (PMID 27188386)
- [NOG protein co-treated with belinostat co-treated with dorsomorphin co-treated with 4-(5-benzo(1,3)dioxol-5-yl-4-pyridin-2-yl-1H-imidazol-2-yl)benzamide] results in increased expression of PLA2G4A mRNA (PMID 27188386)
- [NOG protein co-treated with belinostat co-treated with dorsomorphin co-treated with 4-(5-benzo(1,3)dioxol-5-yl-4-pyridin-2-yl-1H-imidazol-2-yl)benzamide] results in increased expression of PLAAT3 mRNA (PMID 27188386)
- [NOG protein co-treated with belinostat co-treated with dorsomorphin co-treated with 4-(5-benzo(1,3)dioxol-5-yl-4-pyridin-2-yl-1H-imidazol-2-yl)benzamide] results in increased expression of PLAU mRNA (PMID 27188386)
- [NOG protein co-treated with belinostat co-treated with dorsomorphin co-treated with 4-(5-benzo(1,3)dioxol-5-yl-4-pyridin-2-yl-1H-imidazol-2-yl)benzamide] results in increased expression of PODXL mRNA (PMID 27188386)
- [NOG protein co-treated with belinostat co-treated with dorsomorphin co-treated with 4-(5-benzo(1,3)dioxol-5-yl-4-pyridin-2-yl-1H-imidazol-2-yl)benzamide] results in increased expression of POLR3G mRNA (PMID 27188386)
- [NOG protein co-treated with belinostat co-treated with dorsomorphin co-treated with 4-(5-benzo(1,3)dioxol-5-yl-4-pyridin-2-yl-1H-imidazol-2-yl)benzamide] results in increased expression of POU2F3 mRNA (PMID 27188386)
- [NOG protein co-treated with belinostat co-treated with dorsomorphin co-treated with 4-(5-benzo(1,3)dioxol-5-yl-4-pyridin-2-yl-1H-imidazol-2-yl)benzamide] results in increased expression of POU5F1B mRNA (PMID 27188386)
- [NOG protein co-treated with belinostat co-treated with dorsomorphin co-treated with 4-(5-benzo(1,3)dioxol-5-yl-4-pyridin-2-yl-1H-imidazol-2-yl)benzamide] results in increased expression of POU5F1P3 mRNA (PMID 27188386)
- [NOG protein co-treated with belinostat co-treated with dorsomorphin co-treated with 4-(5-benzo(1,3)dioxol-5-yl-4-pyridin-2-yl-1H-imidazol-2-yl)benzamide] results in increased expression of POU5F1P4 mRNA (PMID 27188386)
- [NOG protein co-treated with belinostat co-treated with dorsomorphin co-treated with 4-(5-benzo(1,3)dioxol-5-yl-4-pyridin-2-yl-1H-imidazol-2-yl)benzamide] results in increased expression of PPARGC1B mRNA (PMID 27188386)
- [NOG protein co-treated with belinostat co-treated with dorsomorphin co-treated with 4-(5-benzo(1,3)dioxol-5-yl-4-pyridin-2-yl-1H-imidazol-2-yl)benzamide] results in increased expression of PPIC mRNA (PMID 27188386)
- [NOG protein co-treated with belinostat co-treated with dorsomorphin co-treated with 4-(5-benzo(1,3)dioxol-5-yl-4-pyridin-2-yl-1H-imidazol-2-yl)benzamide] results in increased expression of PPM1K mRNA (PMID 27188386)
- [NOG protein co-treated with belinostat co-treated with dorsomorphin co-treated with 4-(5-benzo(1,3)dioxol-5-yl-4-pyridin-2-yl-1H-imidazol-2-yl)benzamide] results in increased expression of PPP1R3B mRNA (PMID 27188386)
- [NOG protein co-treated with belinostat co-treated with dorsomorphin co-treated with 4-(5-benzo(1,3)dioxol-5-yl-4-pyridin-2-yl-1H-imidazol-2-yl)benzamide] results in increased expression of PRDM14 mRNA (PMID 27188386)
- [NOG protein co-treated with belinostat co-treated with dorsomorphin co-treated with 4-(5-benzo(1,3)dioxol-5-yl-4-pyridin-2-yl-1H-imidazol-2-yl)benzamide] results in increased expression of PRKACA mRNA (PMID 27188386)
- [NOG protein co-treated with belinostat co-treated with dorsomorphin co-treated with 4-(5-benzo(1,3)dioxol-5-yl-4-pyridin-2-yl-1H-imidazol-2-yl)benzamide] results in increased expression of PRR15 mRNA (PMID 27188386)
- [NOG protein co-treated with belinostat co-treated with dorsomorphin co-treated with 4-(5-benzo(1,3)dioxol-5-yl-4-pyridin-2-yl-1H-imidazol-2-yl)benzamide] results in increased expression of RAB3C mRNA (PMID 27188386)
- [NOG protein co-treated with belinostat co-treated with dorsomorphin co-treated with 4-(5-benzo(1,3)dioxol-5-yl-4-pyridin-2-yl-1H-imidazol-2-yl)benzamide] results in increased expression of RABGAP1L mRNA (PMID 27188386)
- [NOG protein co-treated with belinostat co-treated with dorsomorphin co-treated with 4-(5-benzo(1,3)dioxol-5-yl-4-pyridin-2-yl-1H-imidazol-2-yl)benzamide] results in increased expression of RARRES2 mRNA (PMID 27188386)
- [NOG protein co-treated with belinostat co-treated with dorsomorphin co-treated with 4-(5-benzo(1,3)dioxol-5-yl-4-pyridin-2-yl-1H-imidazol-2-yl)benzamide] results in increased expression of RHOB mRNA (PMID 27188386)
- [NOG protein co-treated with belinostat co-treated with dorsomorphin co-treated with 4-(5-benzo(1,3)dioxol-5-yl-4-pyridin-2-yl-1H-imidazol-2-yl)benzamide] results in increased expression of RNF144B mRNA (PMID 27188386)
- [NOG protein co-treated with belinostat co-treated with dorsomorphin co-treated with 4-(5-benzo(1,3)dioxol-5-yl-4-pyridin-2-yl-1H-imidazol-2-yl)benzamide] results in increased expression of RNF150 mRNA (PMID 27188386)
- [NOG protein co-treated with belinostat co-treated with dorsomorphin co-treated with 4-(5-benzo(1,3)dioxol-5-yl-4-pyridin-2-yl-1H-imidazol-2-yl)benzamide] results in increased expression of RNF217 mRNA (PMID 27188386)
- [NOG protein co-treated with belinostat co-treated with dorsomorphin co-treated with 4-(5-benzo(1,3)dioxol-5-yl-4-pyridin-2-yl-1H-imidazol-2-yl)benzamide] results in increased expression of RTP1 mRNA (PMID 27188386)
- [NOG protein co-treated with belinostat co-treated with dorsomorphin co-treated with 4-(5-benzo(1,3)dioxol-5-yl-4-pyridin-2-yl-1H-imidazol-2-yl)benzamide] results in increased expression of RUNX1T1 mRNA (PMID 27188386)
- [NOG protein co-treated with belinostat co-treated with dorsomorphin co-treated with 4-(5-benzo(1,3)dioxol-5-yl-4-pyridin-2-yl-1H-imidazol-2-yl)benzamide] results in increased expression of S100A10 mRNA (PMID 27188386)
- [NOG protein co-treated with belinostat co-treated with dorsomorphin co-treated with 4-(5-benzo(1,3)dioxol-5-yl-4-pyridin-2-yl-1H-imidazol-2-yl)benzamide] results in increased expression of SAT1 mRNA (PMID 27188386)
- [NOG protein co-treated with belinostat co-treated with dorsomorphin co-treated with 4-(5-benzo(1,3)dioxol-5-yl-4-pyridin-2-yl-1H-imidazol-2-yl)benzamide] results in increased expression of SCG3 mRNA (PMID 27188386)
- [NOG protein co-treated with belinostat co-treated with dorsomorphin co-treated with 4-(5-benzo(1,3)dioxol-5-yl-4-pyridin-2-yl-1H-imidazol-2-yl)benzamide] results in increased expression of SCGB3A2 mRNA (PMID 27188386)
- [NOG protein co-treated with belinostat co-treated with dorsomorphin co-treated with 4-(5-benzo(1,3)dioxol-5-yl-4-pyridin-2-yl-1H-imidazol-2-yl)benzamide] results in increased expression of SCML1 mRNA (PMID 27188386)
- [NOG protein co-treated with belinostat co-treated with dorsomorphin co-treated with 4-(5-benzo(1,3)dioxol-5-yl-4-pyridin-2-yl-1H-imidazol-2-yl)benzamide] results in increased expression of SCNN1A mRNA (PMID 27188386)
- [NOG protein co-treated with belinostat co-treated with dorsomorphin co-treated with 4-(5-benzo(1,3)dioxol-5-yl-4-pyridin-2-yl-1H-imidazol-2-yl)benzamide] results in increased expression of SEMA3E mRNA (PMID 27188386)
- [NOG protein co-treated with belinostat co-treated with dorsomorphin co-treated with 4-(5-benzo(1,3)dioxol-5-yl-4-pyridin-2-yl-1H-imidazol-2-yl)benzamide] results in increased expression of SEPTIN6 mRNA (PMID 27188386)
- [NOG protein co-treated with belinostat co-treated with dorsomorphin co-treated with 4-(5-benzo(1,3)dioxol-5-yl-4-pyridin-2-yl-1H-imidazol-2-yl)benzamide] results in increased expression of SERPINB9 mRNA (PMID 27188386)
- [NOG protein co-treated with belinostat co-treated with dorsomorphin co-treated with 4-(5-benzo(1,3)dioxol-5-yl-4-pyridin-2-yl-1H-imidazol-2-yl)benzamide] results in increased expression of SERPINI1 mRNA (PMID 27188386)
- [NOG protein co-treated with belinostat co-treated with dorsomorphin co-treated with 4-(5-benzo(1,3)dioxol-5-yl-4-pyridin-2-yl-1H-imidazol-2-yl)benzamide] results in increased expression of SEZ6 mRNA (PMID 27188386)
- [NOG protein co-treated with belinostat co-treated with dorsomorphin co-treated with 4-(5-benzo(1,3)dioxol-5-yl-4-pyridin-2-yl-1H-imidazol-2-yl)benzamide] results in increased expression of SFMBT2 mRNA (PMID 27188386)
- [NOG protein co-treated with belinostat co-treated with dorsomorphin co-treated with 4-(5-benzo(1,3)dioxol-5-yl-4-pyridin-2-yl-1H-imidazol-2-yl)benzamide] results in increased expression of SGK3 mRNA (PMID 27188386)
- [NOG protein co-treated with belinostat co-treated with dorsomorphin co-treated with 4-(5-benzo(1,3)dioxol-5-yl-4-pyridin-2-yl-1H-imidazol-2-yl)benzamide] results in increased expression of SLC1A3 mRNA (PMID 27188386)
- [NOG protein co-treated with belinostat co-treated with dorsomorphin co-treated with 4-(5-benzo(1,3)dioxol-5-yl-4-pyridin-2-yl-1H-imidazol-2-yl)benzamide] results in increased expression of SLC35D3 mRNA (PMID 27188386)
- [NOG protein co-treated with belinostat co-treated with dorsomorphin co-treated with 4-(5-benzo(1,3)dioxol-5-yl-4-pyridin-2-yl-1H-imidazol-2-yl)benzamide] results in increased expression of SLC38A4 mRNA (PMID 27188386)
- [NOG protein co-treated with belinostat co-treated with dorsomorphin co-treated with 4-(5-benzo(1,3)dioxol-5-yl-4-pyridin-2-yl-1H-imidazol-2-yl)benzamide] results in increased expression of SLC38A6 mRNA (PMID 27188386)
- [NOG protein co-treated with belinostat co-treated with dorsomorphin co-treated with 4-(5-benzo(1,3)dioxol-5-yl-4-pyridin-2-yl-1H-imidazol-2-yl)benzamide] results in increased expression of SLCO1B1 mRNA (PMID 27188386)
- [NOG protein co-treated with belinostat co-treated with dorsomorphin co-treated with 4-(5-benzo(1,3)dioxol-5-yl-4-pyridin-2-yl-1H-imidazol-2-yl)benzamide] results in increased expression of SLCO4C1 mRNA (PMID 27188386)
- [NOG protein co-treated with belinostat co-treated with dorsomorphin co-treated with 4-(5-benzo(1,3)dioxol-5-yl-4-pyridin-2-yl-1H-imidazol-2-yl)benzamide] results in increased expression of SLIT1 mRNA (PMID 27188386)
- [NOG protein co-treated with belinostat co-treated with dorsomorphin co-treated with 4-(5-benzo(1,3)dioxol-5-yl-4-pyridin-2-yl-1H-imidazol-2-yl)benzamide] results in increased expression of SMARCA2 mRNA (PMID 27188386)
- [NOG protein co-treated with belinostat co-treated with dorsomorphin co-treated with 4-(5-benzo(1,3)dioxol-5-yl-4-pyridin-2-yl-1H-imidazol-2-yl)benzamide] results in increased expression of SNAI2 mRNA (PMID 27188386)
- [NOG protein co-treated with belinostat co-treated with dorsomorphin co-treated with 4-(5-benzo(1,3)dioxol-5-yl-4-pyridin-2-yl-1H-imidazol-2-yl)benzamide] results in increased expression of SNAP25 mRNA (PMID 27188386)
- [NOG protein co-treated with belinostat co-treated with dorsomorphin co-treated with 4-(5-benzo(1,3)dioxol-5-yl-4-pyridin-2-yl-1H-imidazol-2-yl)benzamide] results in increased expression of SOX8 mRNA (PMID 27188386)
- [NOG protein co-treated with belinostat co-treated with dorsomorphin co-treated with 4-(5-benzo(1,3)dioxol-5-yl-4-pyridin-2-yl-1H-imidazol-2-yl)benzamide] results in increased expression of SP140L mRNA (PMID 27188386)
- [NOG protein co-treated with belinostat co-treated with dorsomorphin co-treated with 4-(5-benzo(1,3)dioxol-5-yl-4-pyridin-2-yl-1H-imidazol-2-yl)benzamide] results in increased expression of STMN2 mRNA (PMID 27188386)
- [NOG protein co-treated with belinostat co-treated with dorsomorphin co-treated with 4-(5-benzo(1,3)dioxol-5-yl-4-pyridin-2-yl-1H-imidazol-2-yl)benzamide] results in increased expression of SULT1C2 mRNA (PMID 27188386)
- [NOG protein co-treated with belinostat co-treated with dorsomorphin co-treated with 4-(5-benzo(1,3)dioxol-5-yl-4-pyridin-2-yl-1H-imidazol-2-yl)benzamide] results in increased expression of TACSTD2 mRNA (PMID 27188386)
- [NOG protein co-treated with belinostat co-treated with dorsomorphin co-treated with 4-(5-benzo(1,3)dioxol-5-yl-4-pyridin-2-yl-1H-imidazol-2-yl)benzamide] results in increased expression of TAFA2 mRNA (PMID 27188386)
- [NOG protein co-treated with belinostat co-treated with dorsomorphin co-treated with 4-(5-benzo(1,3)dioxol-5-yl-4-pyridin-2-yl-1H-imidazol-2-yl)benzamide] results in increased expression of TC2N mRNA (PMID 27188386)
- [NOG protein co-treated with belinostat co-treated with dorsomorphin co-treated with 4-(5-benzo(1,3)dioxol-5-yl-4-pyridin-2-yl-1H-imidazol-2-yl)benzamide] results in increased expression of TFAP2A mRNA (PMID 27188386)
- [NOG protein co-treated with belinostat co-treated with dorsomorphin co-treated with 4-(5-benzo(1,3)dioxol-5-yl-4-pyridin-2-yl-1H-imidazol-2-yl)benzamide] results in increased expression of TFAP2B mRNA (PMID 27188386)
- [NOG protein co-treated with belinostat co-treated with dorsomorphin co-treated with 4-(5-benzo(1,3)dioxol-5-yl-4-pyridin-2-yl-1H-imidazol-2-yl)benzamide] results in increased expression of TFAP2C mRNA (PMID 27188386)
- [NOG protein co-treated with belinostat co-treated with dorsomorphin co-treated with 4-(5-benzo(1,3)dioxol-5-yl-4-pyridin-2-yl-1H-imidazol-2-yl)benzamide] results in increased expression of TFPI mRNA (PMID 27188386)
- [NOG protein co-treated with belinostat co-treated with dorsomorphin co-treated with 4-(5-benzo(1,3)dioxol-5-yl-4-pyridin-2-yl-1H-imidazol-2-yl)benzamide] results in increased expression of THRB mRNA (PMID 27188386)
